Organism: Homo sapiens
Source: miRTarBase
Content: experimentally tested microRNA to target interactions; genes are those of the organism named

Repressed targets with strong evidence (2):
- TOMM22 (translocase of outer mitochondrial membrane 22): Immunoprecipitaion, Luciferase reporter assay, Microarray, qRT-PCR, Other (site UGGCACAUUGAUCUAUCUAAA); PMID 20413099
- RAB13 (RAB13, member RAS oncogene family): Immunoprecipitaion, Luciferase reporter assay, Microarray, qRT-PCR, Other; PMID 20413099

microRNA: ebv-miR-BART16
